Relations of Homo sapiens RN7SL399P in Comparative Toxicogenomics Database, through Pathway Commons

RN7SL399P is affected by sodium arsenite [PMID 34032870].